Organism: Methanosarcina mazei (strain ATCC BAA-159 / DSM 3647 / Goe1 / Go1 / JCM 11833 / OCM 88) (Methanosarcina frisia)

Sub-pathway: GMP from XMP (L-Gln route)
Step 1 of 1: GMP synthase [glutamine-hydrolyzing] subunit A, gene guaAA (MM_1270), UniProt Q8PXF0, EC 6.3.5.2
  XMP + L-glutamine + ATP + H2O = GMP + L-glutamate + AMP + diphosphate + 2 H(+) [RHEA:11680]
  Function: Catalyzes the synthesis of GMP from XMP.
  Evidence for the pathway: by sequence model
Step 1 of 1: GMP synthase [glutamine-hydrolyzing] subunit B, gene guaAB (MM_1218), UniProt Q8PXK0, EC 6.3.5.2
  XMP + L-glutamine + ATP + H2O = GMP + L-glutamate + AMP + diphosphate + 2 H(+) [RHEA:11680]
  Function: Catalyzes the synthesis of GMP from XMP.

Pathway: GMP biosynthesis (purine metabolism) in Methanosarcina mazei (strain ATCC BAA-159 / DSM 3647 / Goe1 / Go1 / JCM 11833 / OCM 88) (Methanosarcina frisia).
